Reaction: NADH + (2E)-octadecenoyl-CoA + H(+) + O2 = (9Z,12Z)-octadecadienoyl-CoA + NAD(+) + 2 H2O
Mass and charge balanced.
Compounds:
- NADH (MNXM10; chebi:57945), C21H27N7O14P2, charge -2, SMILES NC(=O)C1=CN([C@@H]2O[C@H](COP(=O)([O-])OP(=O)([O-])OC[C@H]3O[C@@H](N4C=NC5=C4N=CN=C5N)[C@H](O)[C@@H]3O)[C@@H](O)[C@H]2O)C=CC1
- (2E)-octadecenoyl-CoA (MNXM1104783; chebi:71412), C39H64N7O17P3S, charge -4, SMILES CCCCCCCCCCCCCCC/C=C/C(=O)SCCNC(=O)CCNC(=O)[C@H](O)C(C)(C)COP(=O)([O-])OP(=O)([O-])OC[C@H]1O[C@@H](N2C=NC3=C2N=CN=C3N)[C@H](O)[C@@H]1OP(=O)([O-])[O-]
- H(+) (MNXM1; mnx:PROTON), H, charge 1, SMILES [H+]
- O2 (MNXM735438; chebi:15379), O2, charge 0, SMILES O=O
- (9Z,12Z)-octadecadienoyl-CoA (MNXM735506; chebi:57383), C39H62N7O17P3S, charge -4, SMILES CCCCC/C=C\C/C=C\CCCCCCCC(=O)SCCNC(=O)CCNC(=O)[C@H](O)C(C)(C)COP(=O)([O-])OP(=O)([O-])OC[C@H]1O[C@@H](N2C=NC3=C2N=CN=C3N)[C@H](O)[C@@H]1OP(=O)([O-])[O-]
- NAD(+) (MNXM8; chebi:57540), C21H26N7O14P2, charge -1, SMILES NC(=O)C1=CC=C[N+]([C@@H]2O[C@H](COP(=O)([O-])OP(=O)([O-])OC[C@H]3O[C@@H](N4C=NC5=C4N=CN=C5N)[C@H](O)[C@@H]3O)[C@@H](O)[C@H]2O)=C1
- H2O (WATER; mnx:WATER), H2O, charge 0, SMILES [H]O[H]

The same reaction in each source database:
- BiGG: 2 H2O H2O + Nicotinamide adenine dinucleotide + Linoelaidyl coenzyme A = H+ + Nicotinamide adenine dinucleotide - reduced + O2 O2 + Trans-Octadec-2-enoyl-CoA

Names: Fatty acyl-CoA desaturase (n-C18:1CoA -> n-C18:2CoA)

Source identifiers: BiGG DESAT18_8
MetaNetX MNXR97248
